STT3B, STT3, subunit of the oligosaccharyltransferase complex, homolog B (S. cerevisiae) (Macaca mulatta)

Lipid-related gene in the LIPID MAPS Proteome Database (LMP014940). Gene ID 703434. UniProt F6UAJ8.

Map Location: chromosome:2
KEGG pathways: Metabolic pathways; N-Glycan biosynthesis; N-glycosylation by oligosaccharyltransferase; Protein processing in endoplasmic reticulum
GO function: dolichyl-diphosphooligosaccharide-protein glycotransferase activity (IEA)
GO process: co-translational protein modification (IEA); ER-associated ubiquitin-dependent protein catabolic process (IEA); glycoprotein catabolic process (IEA); post-translational protein modification (IEA); protein N-linked glycosylation via asparagine (ISS); response to unfolded protein (IEA)
GO component: oligosaccharyltransferase complex (ISS)
Domains: Oligosaccharyl transferase, STT3 subunit